hsa-miR-4282
Mus musculus, miRTarBase

Content: experimentally tested microRNA to target interactions; genes are those of the organism named

Weak evidence from HITS-CLIP聽, PMID 24038734 (1):
Fhl2
